T-box(Val) regulon
Clostridium bartlettii DSM 16795, RegPrecise 3

Biological process: Amino acid metabolism
Effector: Val-tRNA
Regulator family: RF00230
Regulog: T-box(Val) - Clostridiaceae
Regulator type: RNA regulatory element
Size: 1 genes in 1 operons
Method: comparative genomics reconstruction; positions are relative to the first gene's start codon

Regulated operons:
- valS. Element: AAAAGACTGAGAAAA... at -383 (score 108.2). Genes: valS (CLOBAR_00333): Valyl-tRNA synthetase (EC 6.1.1.9).
